Category: Ribosome
Organism: Homo sapiens
Source: Wang, function

Members (8):
ACE, EIF1AX, EIF2S1, EIF3J, EIF4B, EIF4G2, EIF5, PABPC1